Organism: Homo sapiens

Regulation collected from pathway and interaction resources:
1. AR (Androgen receptor) regulates transcription of [this gene product] [HTRIdb; PMID 20610535]

Intercellular roles and location: intracellular

Target: GDAP2
Identifier: Q9NXN4
Protein name: Ganglioside-induced differentiation-associated protein 2